MNXR136590: aldose 1-epimerase

Reaction: L-arabinose (MNXM1369602) = beta-L-arabinofuranose (MNXM730690)
Mass and charge balanced.

The same reaction in each source database:
- ModelSEED rxn11289 (aldose 1-epimerase; rll_457): L-Arabinose = beta-L-Arabinose
